Menaquinones

SwissLipids class SLM:000508876.
Parent class: p-quinones
Formula: (C5H8)nC11H8O2
ChEBI: CHEBI:16374
Lipid structures in the class: 4